Or5g27 (MGI:MGI:3030830)
Organism: Mus musculus
Type: Gene Ontology causal activity model

Annotated activities:
- Or5g27 acts causally upstream of or within G protein-coupled receptor signaling pathway [sequence alignment: PMID 14611657]
- Or5g27 acts causally upstream of or within sensory perception of smell [sequence alignment: PMID 14611657]
- Or5g27 has olfactory receptor activity [sequence alignment: PMID 14611657]
Other statements:
- Or5g27 (located in membrane) [sequence alignment: PMID 14611657]